Organism: Homo sapiens
Location: Cell membrane; Multi-pass membrane protein
General function: Involved in chloride channel activity
Specific function: Probable large-conductance Ca(2+)-activated chloride channel. May play a role in Ca(2+) signal transduction
Domains: Tweety (PF04906)

Associated metabolites:
Chloride ion

References:
PMID 19159218, PMID 14702039, PMID 15489334, PMID 17081983, PMID 12168954, PMID 18220336, PMID 12690205, PMID 12853948, PMID 12693554, PMID 11214970, PMID 15010458

Protein: Protein tweety homolog 3 (gene TTYH3, UniProt Q9C0H2, HMDBP08230, locus 7p22); also called hTTY3